Organism: Saccharomyces cerevisiae S288C
EC: 2.7.7.1, 2.7.7.18
General function: Involved in nucleotidyltransferase activity
Specific function: ATP + nicotinamide ribonucleotide = diphosphate + NAD(+)

Pathways:
NAD metabolism (PW002421); Nicotinate and nicotinamide metabolism (ec00760)

Reactions:
Nicotinic acid mononucleotide + hydron + Adenosine triphosphate => deamido-NAD(+) + Pyrophosphate
Nicotinamide ribotide + Adenosine triphosphate + hydron => Pyrophosphate + NAD
Adenosine triphosphate + hydron + Nicotinamide ribotide <=> Pyrophosphate + NAD
Adenosine triphosphate + hydron + Nicotinic acid mononucleotide => Pyrophosphate + deamido-NAD(+)

Metabolites:
Adenosine triphosphate; NAD; Nicotinamide ribotide; Nicotinic acid mononucleotide; Pyrophosphate; deamido-NAD(+); NAD(+); nicotinic acid D-ribonucleotide; hydron

Gene Ontology:
Function: catalytic activity; transferase activity; transferase activity, transferring phosphorus-containing groups; nucleotidyltransferase activity
Process: cofactor metabolic process; coenzyme metabolic process; coenzyme biosynthetic process; pyridine nucleotide biosynthetic process; nicotinamide nucleotide biosynthetic process; NAD biosynthetic process; metabolic process; biosynthetic process; cellular metabolic process

References:
PMID 9169871, PMID 10428462, PMID 14562106, PMID 17330950, PMID 18407956

Protein: Nicotinamide-nucleotide adenylyltransferase 1 (NMA1, YLR328W, UniProt Q06178); also called NAD(+) diphosphorylase 1, NAD(+) pyrophosphorylase 1, NMN adenylyltransferase 1